Organism: Mus musculus

Ligands in cell-cell communication lists:
Il5 (Interleukin-5): listed by Baccin 2020, Cain 2020, CellTalkDB, ConnectomeDB2025, NicheNet v1, OmniPath ligrecextra, Skelly 2018, Yuzwa 2016; stimulation; Interleukin; secreted ligand; curators' verdict: not expressed; PMID 31017107, 10880230, 1732409, 7721873, 10823900, 8567620, 11748263, 22528658, 1495999, 22153509, 7957082, 1833065, 23331499
Csf2 (Granulocyte-macrophage colony-stimulating factor): listed by NicheNet v1; predicted
Pik3cb (Phosphatidylinositol 4,5-bisphosphate 3-kinase catalytic subunit beta isoform): listed by NicheNet v1; predicted

Receptor: Il5ra
Protein name: Interleukin-5 receptor subunit alpha